Ortholog: geranyl diphosphate diphosphatase
KEGG ortholog K20979
Symbol: GES
EC: 3.1.7.11

Reactions catalysed
Geranyl diphosphate + H2O <=> Geraniol + Diphosphate (R08396)

Pathways
Monoterpenoid biosynthesis (map00902)
Metabolic pathways (map01100)
Biosynthesis of secondary metabolites (map01110)

Functional classification
Enzymes > 3. Hydrolases > 3.1  Acting on ester bonds > 3.1.7  Diphosphoric-monoester hydrolases > 3.1.7.11  geranyl diphosphate diphosphatase

References
Iijima Y et al. Characterization of geraniol synthase from the peltate glands of sweet basil. Plant Physiol 134:370-9 (2004) doi:10.1104/pp.103.032946
Yang T et al. A geraniol-synthase gene from Cinnamomum tenuipilum. Phytochemistry 66:285-93 (2005) doi:10.1016/j.phytochem.2004.12.004
